Polyunsaturated fatty acid biosynthesis in Oryza sativa subsp. japonica (Rice)

Class: Lipid metabolism

Member: Allene oxide cyclase, chloroplastic, gene AOC (LOC_Os03g32314), UniProt Q75KD7, EC 5.3.99.6
  (9Z,13S,15Z)-12,13-epoxyoctadeca-9,11,15-trienoate = (9S,13S,15Z)-12-oxophyto-10,15-dienoate [RHEA:22592] PMID:23347338
  Location: Plastid, chloroplast
  Evidence for the pathway: experimental (PMID:23347338)
